2-heptyl-1-hydroxyquinolin-4(1H)-one methyltransferase
Rhea reaction RHEA:65924

Enzyme classification: EC 2.1.1.374, 2-heptyl-1-hydroxyquinolin-4(1H)-one methyltransferase
Equation: 2-heptyl-1-hydroxy-4(1H)-quinolinone + S-adenosyl-L-methionine = 2-heptyl-1-methoxy-4(1H)-quinolinone + S-adenosyl-L-homocysteine + H(+)
Left side:
- 2-heptyl-1-hydroxy-4(1H)-quinolinone: CHEBI:157768; formula C16H21NO2, charge 0; SMILES CCCCCCCc1cc(=O)c2ccccc2n1O
- S-adenosyl-L-methionine [S-adenosyl-L-methionine zwitterion]: CHEBI:59789; formula C15H23N6O5S, charge 1; SMILES C[S+](CC[C@H]([NH3+])C(=O)[O-])C[C@H]1O[C@@H](n2cnc3c(N)ncnc32)[C@H](O)[C@@H]1O
Right side:
- 2-heptyl-1-methoxy-4(1H)-quinolinone: CHEBI:157769; formula C17H23NO2, charge 0; SMILES CCCCCCCc1cc(=O)c2ccccc2n1OC
- S-adenosyl-L-homocysteine [S-adenosyl-L-homocysteine zwitterion]: CHEBI:57856; formula C14H20N6O5S, charge 0; SMILES Nc1ncnc2c1ncn2[C@@H]1O[C@H](CSCC[C@H]([NH3+])C(=O)[O-])[C@@H](O)[C@H]1O
- H(+) [hydron]: CHEBI:15378; formula H, charge 1; SMILES [H+]
Reaction SMILES (left to right): CCCCCCCC1=CC(=O)C2=CC=CC=C2N1O.C[S+](CC[C@H]([NH3+])C(=O)[O-])C[C@H]1O[C@@H](N2C=NC3=C2N=CN=C3N)[C@H](O)[C@@H]1O>>CCCCCCCC1=CC(=O)C2=CC=CC=C2N1OC.NC1=NC=NC2=C1N=CN2[C@@H]1O[C@H](CSCC[C@H]([NH3+])C(=O)[O-])[C@@H](O)[C@H]1O.[H+]
Status: approved, chemically balanced.

Enzymes curated in Swiss-Prot (5 proteins, 5 organisms):
- Mycobacterium tuberculosis (strain ATCC 25618 / H37Rv): htm, 2-heptyl-1-hydroxyquinolin-4(1H)-one methyltransferase (P9WKL5; physiological direction left-to-right; experimental; PMID:33064871)
- Mycobacteroides abscessus (strain ATCC 19977 / DSM 44196 / CCUG 20993 / CIP 104536 / JCM 13569 / NCTC 13031 / TMC 1543 / L948) (Mycobacterium abscessus): htm, 2-heptyl-1-hydroxyquinolin-4(1H)-one methyltransferase (B1MCE2; physiological direction left-to-right; experimental; PMID:33064871)
- Mycobacterium bovis (strain BCG / Pasteur 1173P2): htm, 2-heptyl-1-hydroxyquinolin-4(1H)-one methyltransferase (A1KG37; physiological direction left-to-right; by similarity)
- Mycobacterium tuberculosis (strain ATCC 25177 / H37Ra): htm, 2-heptyl-1-hydroxyquinolin-4(1H)-one methyltransferase (A5TZU0; physiological direction left-to-right; by similarity)
- Mycobacterium tuberculosis (strain CDC 1551 / Oshkosh): htm, 2-heptyl-1-hydroxyquinolin-4(1H)-one methyltransferase (P9WKL4; physiological direction left-to-right; by similarity)

Literature: PMID:33064871
